Pathway figure: DNA methylation profile of liver of mice conceived by in vitro fertilization
Paper: DNA methylation profile of liver of mice conceived by in vitro fertilization. Saúl Lira-Albarrán, et al. J Dev Orig Health Dis. ;13(3):358-366. PMC8669353, F3
Candidate Homo sapiens genes, from OCR of the figure and alias matching: STX4, VAMP2, MTOR, CBL, CRK, ACLY, PTEN, PDK1, PDE3B, LIPE, BAD, GAB1, GRB2, INSR, FYN, SOCS3, GRB10

Caption: Canonical pathway insulin receptor signaling defined by the Ingenuity Knowledge Base. The genes highlighted in gray were differentially methylated in liver samples from male mice generated by IVF vs. FB.
